poly(3-O-β-D-glucopyranosyl-N-acetylgalactosamine 1-phosphate) wall teichoic acid biosynthesis (MetaCyc pathway)

12 reactions in ModelSEED biochemistry, ordered through shared intermediates.

1. UDP-N-acetylglucosamine <=> UDP-N-acetyl-D-mannosamine
  UDP-N-acetyl-D-glucosamine 2-epimerase, rxn00297; EC 5.1.3.14; dG'0 -0.6 +/- 0.0 kcal/mol (openTECR)
2. UDP-N-acetyl-D-mannosamine + Undecaprenyl diphospho N-acetyl-glucosamine <=> UDP + H+ + N-Acetyl-beta-D-mannosaminyl-1,4-N-acetyl-D- glucosaminyldiphosphoundecaprenol
  UDP-N-acetyl-D-mannosamine:N-acetyl-beta-D-glucosaminyldiphosphoundecaprenol beta-1,4-N-acetylmannosaminyltransferase, rxn03852; EC 2.4.1.187; dG'0 -2.1 +/- 0.5 kcal/mol (eQuilibrator)
3. CDPglycerol + N-Acetyl-beta-D-mannosaminyl-1,4-N-acetyl-D- glucosaminyldiphosphoundecaprenol <=> CMP + H+ + prenyl-P-P-GlcNAc-ManNAc-P-Gro
  TEICHOICSYN3-RXN.c, rxn27283; EC 2.7.8.-, 2.7.8.44
4. prenyl-P-P-GlcNAc-ManNAc-P-Gro + UDP-GalNAc <=> H+ + UMP + (1-O-phosphoryl-N-acetyl-beta-D-galactosaminyl)-sn-glycerophospho-4-O-N-acetyl-beta-D-mannosaminyl-(1->4)-N-acetyl-alpha-D-glucosaminyl-diphospho-ditrans,octacis-undecaprenol
  unnamed reaction, rxn44724
5. UDP-glucose + (1-O-phosphoryl-N-acetyl-beta-D-galactosaminyl)-sn-glycerophospho-4-O-N-acetyl-beta-D-mannosaminyl-(1->4)-N-acetyl-alpha-D-glucosaminyl-diphospho-ditrans,octacis-undecaprenol <=> UDP + H+ + Glc-GalNAc-P-Gro-P-ManNAc-GlcNAc-PP-undecaprenol
  unnamed reaction, rxn43459; dG'0 -1.4 +/- 0.6 kcal/mol (eQuilibrator)
6. Glc-GalNAc-P-Gro-P-ManNAc-GlcNAc-PP-undecaprenol + UDP-GalNAc <=> H+ + UMP + (1-O-phosphoryl-N-acetyl-beta-D-galactosaminyl)-(1->6)-beta-D-glucosyl-(1->3)-(1-O-phosphoryl-N-acetyl-beta-D-galactosaminyl)-sn-glycerophospho-4-O-N-acetyl-beta-D-mannosaminyl-(1->4)-N-acetyl-alpha-D-glucosaminyl-diphospho-ditrans,octacis-undecaprenol
  unnamed reaction, rxn41201
7. UDP-glucose + (1-O-phosphoryl-N-acetyl-beta-D-galactosaminyl)-(1->6)-beta-D-glucosyl-(1->3)-(1-O-phosphoryl-N-acetyl-beta-D-galactosaminyl)-sn-glycerophospho-4-O-N-acetyl-beta-D-mannosaminyl-(1->4)-N-acetyl-alpha-D-glucosaminyl-diphospho-ditrans,octacis-undecaprenol <=> UDP + H+ + Glc-GalNAc-P-Glc-GalNAc-P-Gro-P-ManNAc-GlcNAc-PP-undecaprenol
  unnamed reaction, rxn47750; dG'0 -0.1 +/- 0.7 kcal/mol (eQuilibrator)
8. CTP + H+ + Glycerol-3-phosphate <=> PPi + CDPglycerol
  CTP:sn-glycerol-3-phosphate cytidylyltransferase, rxn00621; EC 2.7.7.39; dG'0 -1.5 +/- 0.5 kcal/mol (eQuilibrator)
9. UDP-N-acetylglucosamine + Undecaprenylphosphate <=> UMP + Undecaprenyl diphospho N-acetyl-glucosamine
  UDP-N-acetyl-D-glucosamine:undecaprenyl-phosphate N-acetyl-D-glucosamine phosphotransferase, rxn08040; EC 2.7.8.33
10. UDP-N-acetylglucosamine + di-trans,poly-cis-Undecaprenyl phosphate <=> UMP + Undecaprenyl diphospho N-acetyl-glucosamine
  WecA, rxn19774; EC 2.7.8.33
11. H2O + GlcNAc-(1->4)-MurNAc-pentapeptide-diphosphoundecaprenol + CPD-19345 <=> 2 H+ + Bactoprenyl diphosphate + di-trans,poly-cis-Undecaprenyl phosphate + Minor-Teichoic-Bacillus-peptidoglycan
  unnamed reaction, rxn46010
12. CPD-19345 [inside] <=> CPD-19345 [outside]
  unnamed reaction, rxn47441

Classes: Teichoic Acid Biosynthesis; Cell Wall Biosynthesis; Cell Structure Biosynthesis